The Tubby-related Protein 3 (TULP3) Family (TC 8.A.250)

Transporter Classification Database family. Class 8: Accessory Factors Involved in Transport; subclass 8.A: Auxiliary transport proteins.

The Tubby-related Protein 3 (TULP3) Family TULP3 is a negative regulator of the Shh signaling transduction pathway, of 442 aas and possibly one C-terminal TMS. It is recruited to primary cilia via association with the IFT complex A (IFT-A; see family 1.X.1) and is required for recruitment of G protein-coupled receptor GPR161 to cilia, a promoter of PKA-dependent basal repression machinery in Shh signaling. It binds to phosphorylated inositide (phosphoinositide) lipids. Both IFT-A- and phosphoinositide-binding properties are required to regulate ciliary G protein-coupled receptor trafficking. During adipogenesis, regulates ciliary trafficking of FFAR4 in preadipocytes (Santagata et al. 2001). The tubby family adapter protein TULP3, mediates the transport of most membrane cargoes into cilia (Reddy Palicharla and Mukhopadhyay 2024).